Adcy10 (MGI:MGI:2660854)
Organism: Mus musculus
Type: Gene Ontology causal activity model

Annotated activities:
- Adcy10 has adenylate cyclase activity [author statement supported by traceable reference: PMID 10737962]
Other statements:
- Adcy10 (located in apical plasma membrane) [direct assay: PMID 17959750]
- Adcy10 (located in cytoplasm) [author statement supported by traceable reference: PMID 10737962]
- Adcy10 (located in membrane (part of sperm)) [direct assay: PMID 19144954]